References for The Mitochondrial Outer Membrane Protein-14 (Om14) Family (TC 9.B.235)
============================================================

Burri, L., K. Vascotto, I.E. Gentle, N.C. Chan, T. Beilharz, D.I. Stapleton, L. Ramage, and T. Lithgow. (2006). Integral membrane proteins in the mitochondrial outer membrane of Saccharomyces cerevisiae. FEBS J. 273: 1507-1515.